Pathway figure: Non-homologous end joining: emerging themes and unanswered questions
Paper: Non-homologous end joining: emerging themes and unanswered questions. Sarvan Kumar Radhakrishnan, et al. DNA Repair (Amst). ;17:2-8. PMC4084493, F2
Candidate Homo sapiens genes, from OCR of the figure and alias matching: SSB, DNA2, EXO1, XRCC1, ATM, BRCA2, RAD51, PNKP, ATR, ATRIP, XRCC4

Caption: Adapted from [] with permission. IR induces base damage and SSBs. Two SSBs on opposite strands of the DNA induce a DSB. Damaged, non-ligatable termini are represented by the small red circles. The DSB can be detected by the Ku heterodimer, initiating NHEJ, the major pathway for the repair of IR-induced DSBs, which is active in all stages of the cell cycle. In the absence of classical NHEJ, an alternative or back-up NHEJ pathway, that involves PARP1, XRCC1 and DNA ligases I or III may be initiated []. DSBs are detected by the Mre11, Rad50, Nbs1 (MRN) complex which leads to activation of the ATM protein kinase and downstream signaling events that induce cell cycle checkpoint arrest and other cellular responses to DSBs []. The MRN complex is required for 5′-3′ resection, likely involving Mre11, CtIP, Exo1, Dna2 and other proteins, which produces long 3′ ends that are recognized by ssDNA-binding protein, RPA. The 53BP1/RIF complex promotes NHEJ by blocking DSB ends from resection [-], but the mechanism by which it does so is poorly understood. RPA is displaced by BRCA2, allowing binding of Rad51 and initiation of homologous recombination repair (HRR), which is active only in late S and G2 phases of the cell cycle [, ]. Recruitment of RPA also initiates activation of ATR, which like ATM, contributes to activation of cell cycle checkpoints and other cellular responses []. Precisely how Ku and MRN compete or cooperate to initiate NHEJ, HRR and activation of ATM is an area of active investigation. See text for details.
